Complex: ZNT1 proton-coupled zinc antiporter homodimer
Organism: Homo sapiens
Complex Portal accession: CPX-8381
Also called: SLC30A1 zinc transporter homodimer
Assembly: Homodimer

Proton-coupled zinc ion antiporter present in the plasma membrane and required for exporting cytosolic zinc into the extracellular space thus protecting cells from zinc toxicity

Properties: Forms a dimeric structure with four Zn2+ binding sites within each subunit. The transmembrane domain of each subunit undergoes a large structural rearrangement during the transport cycle. When in the inward-facing state, the higher cytosolic pH environment allows for high-affinity Zn2+ binding at the primary Zn2+ binding site. On moving to the outward-facing state, the primary Zn2+ binding site becomes exposed to the low pH environment of the insulin secretory granule and the subsequent protonation of site, most probably on two histidine residues, effectively reduce the Zn2+ affinity and promotes its release.

Gene Ontology: antiporter activity (GO:0015297); zinc ion transmembrane transporter activity (GO:0005385); zinc ion binding (GO:0008270); transmembrane transporter complex (GO:1902495); plasma membrane (GO:0005886)

Components:
SLC30A1 (Proton-coupled zinc antiporter SLC30A1, UniProt Q9Y6M5), 2 copies

Ligands: Zinc2+ (CHEBI:29105)
Rhea reactions: RHEA:72627
Evidence: physical interaction evidence used in manual assertion (ECO:0000353); intact:EBI-16359922
References: PMID 31471319, PMID 33485965